Compound: UDP-L-Ara4FN
KEGG compound C16154
Also called: Uridine 5'-diphospho-beta-(4-deoxy-4-formamido-L-arabinose); UDP-4-deoxy-4-formamido-beta-L-arabinopyranose

## Properties
  Formula: C15H23N3O16P2
  Exact mass: 563.0554
  Mol weight: 563.30

## Reactions
  10-Formyltetrahydrofolate + UDP-L-Ara4N <=> Tetrahydrofolate + UDP-L-Ara4FN (R07660, EC 2.1.2.13)
  UDP-L-Ara4FN + di-trans,poly-cis-Undecaprenyl phosphate <=> Undecaprenyl phosphate alpha-L-Ara4FN + UDP (R07661, EC 2.4.2.53)

## Pathways
  O-Antigen nucleotide sugar biosynthesis (map00541)
  Metabolic pathways (map01100)
  Biosynthesis of nucleotide sugars (map01250)

## Modules
  Und-P-alpha-L-Ara4N biosynthesis, UDP-Glc => UDP-L-Ara4FN => Und-P-alpha-L-Ara4N (M00761)

## Cross-references
  PubChem: 47205464
  ChEBI: 47027
  PDB-CCD: WQD[PDBj]
  J-GLOBAL: J2.798.391J
